Uridine Triphosphate
Mus musculus, Comparative Toxicogenomics Database, MeSH D014544

Uridine Triphosphate results in increased activity of protein:
- Trpc3, Trpc5, Trpc6, Trpc7 (PMID 19289841)

Uridine Triphosphate results in increased secretion of protein:
- Sftpb, Sftpc (PMID 14565945)

Uridine Triphosphate results in increased expression of protein:
- Il6 (PMID 24849676)

Uridine Triphosphate results in decreased activity of protein:
- Panx1 (PMID 19023039)

Interactions in context:
- MRS 2211 inhibits the reaction [Uridine Triphosphate results in increased expression of IL6 protein] (PMID 24849676)
- ethyl-1-(4-(2*3*3-trichloroacrylamide)phenyl)-5-(trifluoromethyl)-1H-pyrazole-4-carboxylate inhibits the reaction [Uridine Triphosphate results in increased activity of TRPC3 protein] (PMID 19289841)

Effects on cell and tissue processes:
- ethyl-1-(4-(2*3*3-trichloroacrylamide)phenyl)-5-(trifluoromethyl)-1H-pyrazole-4-carboxylate inhibits the reaction [[[Uridine Triphosphate results in increased activity of TRPC3 protein] which affects cellular calcium ion homeostasis] which results in increased abundance of Calcium], in HEK293 Cells, Intracellular Space (PMID 19289841)
- [Uridine Triphosphate results in increased activity of TRPC3 protein] which affects cellular calcium ion homeostasis, in HEK293 Cells (PMID 19289841)
- [[Uridine Triphosphate results in increased activity of TRPC3 protein] which affects cellular calcium ion homeostasis] which results in increased abundance of Calcium, in HEK293 Cells, Intracellular Space (PMID 19289841)
- [Uridine Triphosphate results in increased activity of TRPC5 protein] which affects cellular calcium ion homeostasis, in HEK293 Cells (PMID 19289841)
- [[Uridine Triphosphate results in increased activity of TRPC5 protein] which affects cellular calcium ion homeostasis] which results in increased abundance of Calcium, in HEK293 Cells, Intracellular Space (PMID 19289841)
- [Uridine Triphosphate results in increased activity of TRPC6 protein] which affects cellular calcium ion homeostasis, in HEK293 Cells (PMID 19289841)
- [[Uridine Triphosphate results in increased activity of TRPC6 protein] which affects cellular calcium ion homeostasis] which results in increased abundance of Calcium, in HEK293 Cells, Intracellular Space (PMID 19289841)
- [Uridine Triphosphate results in increased activity of TRPC7 protein] which affects cellular calcium ion homeostasis, in HEK293 Cells (PMID 19289841)
- [[Uridine Triphosphate results in increased activity of TRPC7 protein] which affects cellular calcium ion homeostasis] which results in increased abundance of Calcium, in HEK293 Cells, Intracellular Space (PMID 19289841)
- Uridine Triphosphate results in increased positive regulation of cytosolic calcium ion concentration, in Bile Ducts, Epithelial Cells, Cell Line, Transformed (PMID 20827720)
- [sodium arsenite affects regulation of pyrimidine nucleobase metabolic process] which results in increased abundance of Uridine Triphosphate, in Serum (PMID 25367288)
- Niflumic Acid inhibits the reaction [Uridine Triphosphate results in increased transepithelial chloride transport], in Bile Ducts, Epithelial Cells, Cell Line, Transformed (PMID 20827720)
- Uridine Triphosphate results in increased transepithelial chloride transport, in Bile Ducts, Epithelial Cells, Cell Line, Transformed (PMID 20827720)
